An enzyme

[Reaction]
  S-adenosyl-L-methionine + 7-methylxanthine = S-adenosyl-L-homocysteine + 3,7-dimethylxanthine

[Reactions in KEGG]
  S-Adenosyl-L-methionine + 7-Methylxanthine <=> S-Adenosyl-L-homocysteine + Theobromine (R07919)

[Substrates]
  S-adenosyl-L-methionine; 7-methylxanthine

[Products]
  S-adenosyl-L-homocysteine; 3,7-dimethylxanthine

[Pathways]
  Caffeine metabolism (map00232)
  Metabolic pathways (map01100)
  Biosynthesis of secondary metabolites (map01110)
  Microbial metabolism in diverse environments (map01120)

The enzyme described above: theobromine synthase
EC 2.1.1.159
Class: Transferases > Transferring one-carbon groups > Methyltransferases
Systematic name: S-adenosyl-L-methionine:7-methylxanthine N3-methyltransferase
Also called: monomethylxanthine methyltransferase; MXMT; CTS1; CTS2; S-adenosyl-L-methionine:7-methylxanthine 3-N-methyltransferase

[Comment]
  This is the third enzyme in the caffeine-biosynthesis pathway. This enzyme can also catalyse the conversion of paraxanthine into caffeine, although the paraxanthine pathway is considered to be a minor pathway for caffeine biosynthesis [2,3].

[Orthologs]
  theobromine synthase (MXMT, K12730)

[History]
  EC 2.1.1.159 created 2007

[References]
  Ogawa M et al. 7-Methylxanthine methyltransferase of coffee plants. Gene isolation and enzymatic properties. J Biol Chem 276:8213-8 (2001) PMID:11108716
  Uefuji H et al. Molecular cloning and functional characterization of three distinct N-methyltransferases involved in the caffeine biosynthetic pathway in coffee plants. Plant Physiol 132:372-80 (2003) PMID:12746542
  Yoneyama N et al. Substrate specificity of N-methyltransferase involved in purine alkaloids synthesis is dependent upon one amino acid residue of the enzyme. Mol Genet Genomics 275:125-35 (2006) PMID:16333668
